A KEGG ortholog group

[Functional classification]
  KEGG Orthology (KO) > Not Included in Pathway or Brite > Unclassified: metabolism > Secondary metabolism

This ortholog is tert-butyl alcohol monooxygenase/tert-amyl alcohol desaturase reductase.
KEGG ortholog K21324
Symbol: mdpK

[Cross-references]
  COG: COG1018

[References]
  Schuster J et al. Bacterial degradation of tert-amyl alcohol proceeds via hemiterpene 2-methyl-3-buten-2-ol by employing the tertiary alcohol desaturase function of the Rieske nonheme mononuclear iron oxygenase MdpJ. J Bacteriol 194:972-81 (2012) doi:10.1128/JB.06384-11
